MNXR199495: reaction in the MetaNetX namespace

Reaction: 4-O-demethylsphaerophorin + H(+) + 2 a holo acp domain within a [polyketide synthase] = 3-heptyl-2,4-dihydroxy-6-methylbenzoyl-[pks] + orsellinoyl-[pks] + H2O
Mass and charge balanced.
Compounds:
- 4-O-demethylsphaerophorin (MNXM1559576; metacycM:CPD-25033), C22H25O7, charge -1, SMILES CCCCCCCC1=C(C(=O)[O-])C(O)=CC(OC(=O)C2=C(O)C=C(O)C=C2C)=C1
- H(+) (MNXM1; mnx:PROTON), H, charge 1, SMILES [H+]
- a holo acp domain within a [polyketide synthase] (MNXM3339; metacycM:Polyketide-ACP-Proteins), C14H25N3O8PS*2, charge -1, SMILES [*]N[C@@H](COP(=O)([O-])OCC(C)(C)[C@@H](O)C(=O)NCCC(=O)NCCS)C([*])=O
- 3-heptyl-2,4-dihydroxy-6-methylbenzoyl-[pks] (MNXM1562632; metacycM:3-heptyl-24-dihydroxy-6-methylbenzoyl-pks), C28H43N3O11PS*2, charge -1, SMILES [*]N[C@@H](COP(=O)([O-])OCC(C)(C)[C@@H](O)C(=O)NCCC(=O)NCCSC(=O)C1=C(O)C=C(O)C=C1CCCCCCC)C([*])=O
- orsellinoyl-[pks] (MNXM1563194; metacycM:orsellinoyl-PKS), C22H31N3O11PS*2, charge -1, SMILES [*]N[C@@H](COP(=O)([O-])OCC(C)(C)[C@@H](O)C(=O)NCCC(=O)NCCSC(=O)C1=C(O)C=C(O)C=C1C)C([*])=O
- H2O (WATER; mnx:WATER), H2O, charge 0, SMILES [H]O[H]

The same reaction in each source database:
- MetaCyc RXN-22730: orsellinoyl-[pks] + 3-heptyl-2,4-dihydroxy-6-methylbenzoyl-[pks] + H2O => 4-O-demethylsphaerophorin + 2 a holo acp domain within a [polyketide synthase] + H+
